# RPAP2 (RNA polymerase II associated protein 2)

Organism: Homo sapiens
Source: CollecTRI2
Regulator class: candidate transcription cofactor
Content: signed links from curated resources and from text mining of abstracts (ExTRI2); counts in brackets are statements of an increase or a decrease

Activated targets (1):
- ZBTB16 (zinc finger and BTB domain containing 16): ExTRI2 (2 up, 0 down); PMID 37280207

Repressed targets (2):
- GPN2 (GPN-loop GTPase 2): ExTRI2; PMID 36190433
- GPN3 (GPN-loop GTPase 3): ExTRI2; PMID 36190433

Targets with no sign in the literature, given a positive sign by the database's default rules (3):
- ERN1 (endoplasmic reticulum to nucleus signaling 1): ExTRI2; PMID 35975910
- GAPDH (glyceraldehyde-3-phosphate dehydrogenase): ExTRI2; PMID 25639305
- MYC (MYC proto-oncogene, bHLH transcription factor): ExTRI2; PMID 25639305
